Caption: The Wnt/β-catenin signaling pathway and its small molecule inhibitors. Binding of a Wnt ligand to membrane receptor/coreceptor triggers an intracellular signaling cascade leading to the stabilization and nuclear translocation of β-catenin. β-catenin in the nucleus binds to T cell factor (TCF)/lymphoid enhancer factor (LEF) and a number of cofactors to regulate gene expression. Red and green arrows indicate events that negatively and positively, respectively, affect signaling output. Examples of recently discovered small molecule inhibitors are shown, with their sites of action detailed in the table below the diagram.
Paper: Winning WNT: Race to Wnt signaling inhibitors. Kazuhide Watanabe, et al. Proc Natl Acad Sci U S A. 2011 Apr 12;108(15):5929-5930. PMC3076855, F1
Pathway figure: Wnt/Beta-catenin signaling pathway and its small molecule inhibitors
